MNXR159241: 2-lysophosphatidylcholine O-acyl transferase (22:6(4Z,7Z,10Z,13Z,16Z,19Z)/18:0)

Reaction: 1-22:6(4Z,7Z,10Z,13Z,16Z,19Z)-2-lysophosphatidylcholine (MNXM1091655) + octadecanoyl-CoA (MNXM1104352) = Phosphatidylcholine(22:6(4Z,7Z,10Z,13Z,16Z,19Z)/18:0) (MNXM1093812) + CoA (MNXM727276)
Not balanced or not checked.
Compounds:
- 1-22:6(4Z,7Z,10Z,13Z,16Z,19Z)-2-lysophosphatidylcholine (MNXM1091655; biggM:1agpc226)
- octadecanoyl-CoA (MNXM1104352; chebi:57394), C39H66N7O17P3S, charge -4, SMILES CCCCCCCCCCCCCCCCCC(=O)SCCNC(=O)CCNC(=O)[C@H](O)C(C)(C)COP(=O)([O-])OP(=O)([O-])OC[C@H]1O[C@@H](N2C=NC3=C2N=CN=C3N)[C@H](O)[C@@H]1OP(=O)([O-])[O-]
- Phosphatidylcholine(22:6(4Z,7Z,10Z,13Z,16Z,19Z)/18:0) (MNXM1093812; biggM:pc226n3180)
- CoA (MNXM727276; chebi:57287), C21H32N7O16P3S, charge -4, SMILES CC(C)(COP(=O)([O-])OP(=O)([O-])OC[C@H]1O[C@@H](N2C=NC3=C2N=CN=C3N)[C@H](O)[C@@H]1OP(=O)([O-])[O-])[C@@H](O)C(=O)NCCC(=O)NCCS

The same reaction in each source database:
- BiGG LPCAT_DHA_STC_sn2_c (2-lysophosphatidylcholine O-acyl transferase (22:6(4Z,7Z,10Z,13Z,16Z,19Z)/18:0)): Coenzyme A + Phosphatidylcholine(22:6(4Z,7Z,10Z,13Z,16Z,19Z)/18:0) = Octadecanoyl-coa + 1-22:6(4Z,7Z,10Z,13Z,16Z,19Z)-2-lysophosphatidylcholine
